HLA-DPB1 (Homo sapiens): relations recorded in Comparative Toxicogenomics Database
This database curates links between chemicals and genes. Its gene-to-gene pairs are inferred by rule, often only because both genes are linked to the same chemical, so the cited papers may not show a direct effect.

HLA-DPB1 has its expression controlled by TGFB1 [PMID 30165855].
HLA-DPB1 is affected by 17beta-estradiol [PMID 30165855]; 3-Nitrobenzanthrone [PMID 34036453]; Arsenic [PMID 27838757]; Beryllium; CGP 52608 [PMID 28238834]; N,N,N',N'-tetrakis(2-pyridylmethyl)ethylenediamine [PMID 12756304]; aldehyde [PMID 25014914]; amiodarone [PMID 19774075]; benzene [PMID 16188091]; benzene-1,2,4-triol [PMID 17572062]; benzo[a]pyrene [PMID 27901495]; beryllium sulfate; bortezomib [PMID 20977926]; butanal [PMID 26079696]; butyric acid [PMID 34581912]; carbamazepine [PMID 25979313]; dexamethasone [PMID 12732289]; folic acid [PMID 29546377]; isotretinoin [PMID 20436886]; methotrexate [PMID 16817978]; methyl methanesulfonate [PMID 23649840]; paracetamol [PMID 26690555]; pentanal [PMID 26079696]; potassium chromate [PMID 22714537]; propanal [PMID 26079696].
HLA-DPB1 is affected by sulforaphane [PMID 26833863]; tert-butyl hydroperoxide [PMID 15336504]; thimerosal [PMID 27188386]; triclosan [PMID 30510588]; valproic acid [PMID 19101580, 25979313]; zinc sulfate [PMID 12756304].
HLA-DPB1 is in a complex with RORA.